Category: Subfamily2 (Netrin receptors)
Organism: Homo sapiens
Source: HPMR, subclass

Members (4):
1. RASSF8, UNC5A, UNC5C, UNC5D